Data on one enzyme class from the literature (BRENDA) (part 4 of 5)
Reaction: endonucleolytic cleavage of DNA to give specific double-stranded fragments with terminal 5'-phosphates

Sidorova, N.Y.; Muradymov, S.; Rau, D.C. Solution parameters modulating DNA binding specificity of the restriction endonuclease EcoRV (2011), FEBS J., 278, 2713-2727.
Organisms: Escherichia coli
Substrates and products: development of a self-cleavage assay to measure EcoRV-DNA competitive binding and to evaluate the influence of water activity, pH and salt concentration on the DNA substrate binding stringency of the enzyme in the absence of divalent ions. The enzyme can readily distinguish specific and nonspecific sequences. The relative specific-nonspecific binding constant increases strongly with increasing neutral solute concentration and with decreasing pH. In addition to divalent ions, water activity and pH are key parameters that strongly modulate binding specificity of EcoRV
Metals and ions: Mg2+ (required); the salt dependence of Knsp-sp for EcoRV-DNA binding, kinetics, overview
Inhibitors (-): EDTA
KM: kinetics of EcoRV-DNA binding, detailed overview. Slow kinetics of complex formation at pH 7.6
pH optimum: 7.5
pH range: 5.5-8 (strong pH dependence of the specific-nonspecific association binding constant ratio, increasing about 500fold between pH 8.0 and pH 5.5, overview)
Temperature optimum: 20 °C (assay at)

Zahran, M.; Berezniak, T.; Imhof, P.; Smith, J.C. Role of magnesium ions in DNA recognition by the EcoRV restriction endonuclease (2011), FEBS Lett., 585, 2739-2743.
Organisms: Escherichia coli
Natural substrates and products: schematic view of the hydrogen-bond interactions of the DNA with each subunit of the protein for the 2TA and 1TA complexes, overview
Metals and ions: Mg2+ (EcoRV binds two magnesium ions in the active site. One of these ions, Mg2+A, binds to the phosphate group where the cleavage occurs and is required for catalysis. The other, Mg2+B, is crucial for achieving a tightly bound protein-DNA complex and stabilizing a conformation that allows cleavage, structure analysis, molecular dynamics simulations, overview)

Rasko, T.; Der, A.; Klement, E.; Slaska-Kiss, K.; Posfai, E.; Medzihradszky, K.F.; Marshak, D.R.; Roberts, R.J.; Kiss, A. BspRI restriction endonuclease: cloning, expression in Escherichia coli and sequential cleavage mechanism (2010), Nucleic Acids Res., 38, 7155-7166.
Organisms: Lysinibacillus sphaericus
Substrates and products: usage of a plasmid containing a single BspRI recognition site to analyze kinetically nicking and second-strand cleavage under steady-state conditions. Cleavage of the supercoiled plasmid goes through a relaxed intermediate indicating sequential hydrolysis of the two strands. BspRI cleaves the two DNA strands sequentially
Function: type IIP restriction endonucleases are characterized by recognition sequences displaying dyad axes of symmetry (palindromes), and constitute the most abundant class of characterized restriction enzymes
Subunits: peptide mapping, tryptic digestion and mass spectrometry analysis, overview
Cloning: gene bspRIR, cloning from R genomic DNA, expression in Escherichia coli, which is dependent on the replacement of the native TTG initiation codon with an ATG codon, method development, overview

Stier, I.; Kiss, A. The type II restriction endonuclease MvaI has dual specificity (2010), Nucleic Acids Res., 38, 8231-8238.
Organisms: Kocuria varians
Substrates and products: MvaI restriction endonuclease cuts 5'-CC-/-AGG-3'/5'-CC-/-TGG-3' sites. N4-methylation of the inner cytosines, Cm4CAGG/Cm4CTGG, protects the site against MvaI cleavage. MvaI nicks the G-strand of the related sequence (CCGGG/CCCGG, BcnI site) if the inner cytosines are C5-methylated: Cm5C-/-GGG/CCm5CGG. At M.SssI-methylated SmaI sites, of M.SssI DNA methyltransferase, where two oppositely oriented methylated BcnI sites partially overlap, double-nicking leads to double-strand cleavage (CCm5C-/-GGG/CCm5C-/-GGG) generating fragments with blunt ends

Guan, S.; Blanchard, A.; Zhang, P.; Zhu, Z. Alteration of sequence specificity of the type IIS restriction endonuclease Btsi (2010), PLoS ONE, 5, e11787.
Organisms: Parageobacillus thermoglucosidasius
Natural substrates and products: BtsI recognizes and digests at GCAGTG(2/0)
Function: subunit BtsIB mutant shows a different digestion pattern from the wild type BtsI. The mutant BtsIB(R119A) acts as a different restriction enzyme with a previously unreported recognition sequence CAGTG(2/0), which is named as BtsI-1. Compared with wild-type BtsI, BtsI-1 shows different relative activities in NEB restriction enzyme reaction buffers NEB1, NEB2, NEB3 and NEB4 and less star activity. Similar to the wild-type BtsIB subunit, the BtsI-1 B subunit alone can act as a bottom nicking enzyme recognizing CAGTG(-/0)
Variants: R119A (subunit BtsIB mutant shows a different digestion pattern from the wild type BtsI. The mutant BtsIB(R119A) acts as a different restriction enzyme with a previously unreported recognition sequence CAGTG(2/0), which is named as BtsI-1)
Subunits: dimer (subunits, BtsIA and BtsIB. The BtsIB subunit contains the recognition domain, one catalytic domain for bottom strand nicking and part of the catalytic domain for the top strand nicking. BtsIA has the rest of the catalytic domain that is responsible for the DNA top strand nicking. BtsIA alone has no activity unless it mixes with BtsIB to reconstitute the BtsI activity)

Prangishvili, D.; Vashakidze, R.; Chelidze, M.; Chinchaladze, D.; Tsalkalamanidze, N. Isolation and properties of the SuaI restriction endonuclease from the thermoacidophilic archaebacterium Sulfolobus acidocaldarius (1987), Biokhimiya, 52, 1043-1050.
Organisms: Sulfolobus acidocaldarius
Substrates and products: the enzyme recognizes tetranucleotide GGCC and cleaves DNA in the center of this sequence. DNA of Sulfolobus acidocaldarius is not cleaved by the enzyme
Metals and ions: Mg2+ (the enzyme requires Mg2+, the optimal concentration is 6 mM)
Inhibitors (-): KCl (above 25 mM)
pH optimum: 6-7
Temperature optimum: 70-75 °C
Thermal stability: 80 °C (the enzyme is highly stable at temperatures up to 80°C)

Ishikawa, K.; Watanabe, M.; Kuroita, T.; Uchiyama, I.; Bujnicki, J.M.; Kawakami, B.; Tanokura, M.; Kobayashi, I. Discovery of a novel restriction endonuclease by genome comparison and application of a wheat-germ-based cell-free translation assay: PabI (5'-GTA/C) from the hyperthermophilic archaeon Pyrococcus abyssi (2005), Nucleic Acids Res., 33, e112.
Organisms: Pyrococcus abyssi
Substrates and products: DNA + H2O -> double-stranded DNA fragments with terminal 5'-phosphates (the enzyme recognizes 5'-GTAC and leaves a 3'-TA overhang (5'-GTA/C))
Metals and ions: NaCl (optimally active at NaCl concentrations ranging from 100-200 mM)
pH optimum: 6
Temperature optimum: 85 °C
Thermal stability: 85 °C (1 h, the enzyme retains approximately 50% of its activity)
Application: molecular biology (tools for the dissection, analysis and reconstruction of DNA)

Podgorska, B.; Kujawska, G.; Skurzewski, M.; Batsko, O.; Kaczorowski, T. A rapid and simple method for detection of type II restriction endonucleases in cells of bacteria with high activity of nonspecific nucleases (2012), Acta Biochim. Pol., 59, 669-672.
Organisms: Citrobacter freundii, Escherichia coli, Klebsiella pneumoniae, Pseudescherichia vulneris
Natural substrates and products: double-stranded DNA + H2O -> double-stranded DNA fragments with terminal 5'-phosphates [Escherichia coli, Klebsiella pneumoniae, Citrobacter freundii, Pseudescherichia vulneris]
Metals and ions: Mg2+ (required) [Escherichia coli, Klebsiella pneumoniae, Citrobacter freundii, Pseudescherichia vulneris]
Purification: phosphocellulose P-11 column chromatography, heparin Sepharose column chromatography, CM Sephadex C-50 gel filtration or Blue-agarose column chromatography [Escherichia coli, Klebsiella pneumoniae, Citrobacter freundii, Pseudescherichia vulneris]

Lee, S.; Ward, T.J.; Siletzky, R.M.; Kathariou, S. Two novel type II restriction-modification systems occupying genomically equivalent locations on the chromosomes of Listeria monocytogenes strains (2012), Appl. Environ. Microbiol., 78, 2623-2630.
Organisms: Listeria monocytogenes, Listeria monocytogenes J2749, Listeria monocytogenes J3115
Natural substrates and products: double-stranded DNA + H2O -> double-stranded DNA fragments with terminal 5'-phosphates (LmoJ2 recognizes GCWGC (W is A or T)) [Listeria monocytogenes, Listeria monocytogenes J2749]; double-stranded DNA + H2O -> double-stranded DNA fragments with terminal 5'-phosphates (LmoJ3 recognizes GCNGC) [Listeria monocytogenes, Listeria monocytogenes J3115]
Function: physiological function (LmoJ2 protects against phages) [Listeria monocytogenes]; physiological function (LmoJ3 protects against phages) [Listeria monocytogenes]

Pollak, A.J.; Chin, A.T.; Reich, N.O. Distinct facilitated diffusion mechanisms by E. coli Type II restriction endonucleases (2014), Biochemistry, 53, 7028-7037.
Organisms: Escherichia coli
Natural substrates and products: double-stranded DNA + H2O -> double-stranded DNA fragments with terminal 5'-phosphates (EcoRI recognizes 5'-GAATTC-3' while EcoRV recognizes 5'-GATATC-3', leaving overhangs and blunt DNA segments, respectively); EcoRV utilizes intersegmental hopping to a greater extent than does EcoRI
Metals and ions: Mg2+ (dependent on)

Cinelli, T.; Moscetti, I.; Marchi, G. PsasM2I, a type II restriction-modification system in Pseudomonas savastanoi pv. savastanoi: differential distribution of carrier strains in the environment and the evolutionary history of homologous RM systems in the Pseudomonas syringae Complex (2014), Microb. Ecol., 68, 842-858.
Organisms: Pseudomonas savastanoi, Pseudomonas savastanoi MLLI2
Natural substrates and products: DNA + H2O -> double-stranded DNA fragments with terminal 5'-phosphates [Pseudomonas savastanoi, Pseudomonas savastanoi MLLI2]
Cloning: expressed in Escherichia coli BL21 Star(DE3)pLysS cells [Pseudomonas savastanoi]

Ukanis, M.; Sapranauskas, R.; Lubys, A. Screening for catalytically active Type II restriction endonucleases using segregation-induced methylation deficiency (2012), Nucleic Acids Res., 40, e149.
Organisms: Citrobacter freundii
Natural substrates and products: double-stranded DNA + H2O -> double-stranded DNA fragments with terminal 5'-phosphates (the enzyme recognizes the sequence 5'-Pu*CCGGPy and cleaves it as indicated by the star)
Substrates and products: phage lambda DNA + H2O -> ?
Variants: D134N/K190N/E204V (inactive); E204Q (the mutant possesses 0.004% of wild type activity); E71A/K190T/E204I (inactive); E71A/K190T/E204V (inactive); E71A/S188A/K190T/E204Q (inactive); E71N/D254G (inactive); E71Q (the mutant possesses 10% of wild type activity); S188A (the mutant possesses 4% of wild type activity); S188C (the mutant possesses 0.5% of wild type activity)
Subunits: x * 27000, SDS-PAGE
Molecular weight: 27000 Da (x * 27000, SDS-PAGE)
Cloning: expressed in Escherichia coli ER2566 cells

Smith, R.M.; Pernstich, C.; Halford, S.E. TstI, a Type II restriction-modification protein with DNA recognition, cleavage and methylation functions in a single polypeptide (2014), Nucleic Acids Res., 42, 5809-5822.
Organisms: Thermus scotoductus, Thermus scotoductus RFL1
Natural substrates and products: double-stranded DNA + H2O -> double-stranded DNA fragments with terminal 5'-phosphates [Thermus scotoductus, Thermus scotoductus RFL1]
Cofactors: does not need S-adenosyl-L-methionine as cofactor [Thermus scotoductus]
Subunits: homotetramer [Thermus scotoductus]
Molecular weight: 594000 Da (His-tagged enzyme, gel filtration) [Thermus scotoductus]
Cloning: expressed in Escherichia coli T7 Express cells [Thermus scotoductus]

Pingoud, A.; Wilson, G.G.; Wende, W. Type II restriction endonucleases-a historical perspective and more (2014), Nucleic Acids Res., 42, 7489-7527.
Organisms: Escherichia coli, Haemophilus influenzae
Natural substrates and products: double-stranded DNA + H2O -> double-stranded DNA fragments with terminal 5'-phosphates (cleavage by EcoRI is staggered, producing fragments with 4-nucleotide single-stranded overhangs, recognition sequence is GAATTC) [Escherichia coli]; double-stranded DNA + H2O -> double-stranded DNA fragments with terminal 5'-phosphates (cleavage by EcoRV is staggered, producing fragments with 4-nucleotide single-stranded overhangs, recognition sequence is GATATC) [Escherichia coli]; double-stranded DNA + H2O -> double-stranded DNA fragments with terminal 5'-phosphates (cleavage by HindII is blunt, producing fragments with flush ends) [Haemophilus influenzae]
Metals and ions: Mg2+ (required) [Haemophilus influenzae, Escherichia coli]; Mn2+ (Mg2+ can be replaced by Mn2+ albeit with lower efficiency) [Haemophilus influenzae, Escherichia coli]; not activated by Ca2+ and Na+ [Haemophilus influenzae, Escherichia coli]
Subunits: homodimer (x * 30000, EcoRI, SDS-PAGE) [Escherichia coli]
Molecular weight: 30000 Da (x * 30000, EcoRI, SDS-PAGE) [Escherichia coli]

Zhao, G.; Li, J.; Tong, Z.; Zhao, B.; Mu, R.; Guan, Y. Enzymatic cleavage of type II restriction endonucleases on the 2-O-methyl nucleotide and phosphorothioate substituted DNA (2013), PLoS ONE, 8, e79415.
Organisms: Escherichia coli, Providencia stuartii, Sphaerotilus natans, Streptomyces phaeochromogenes, Xanthomonas vasicola
Natural substrates and products: double-stranded DNA + H2O -> double-stranded DNA fragments with terminal 5'-phosphates [Escherichia coli, Streptomyces phaeochromogenes, Providencia stuartii, Xanthomonas vasicola, Sphaerotilus natans]
Inhibitors (-): a substitution of DNA with 2'-O-methyl nucleotide and phosphorothioate shows inhibitory effect on enzyme activity [Escherichia coli, Providencia stuartii, Sphaerotilus natans, Streptomyces phaeochromogenes, Xanthomonas vasicola]

Zhang, Z.; Xu, K.; Xin, Y.; Zhang, Z. An efficient method for multiple site-directed mutagenesis using type IIs restriction enzymes (2015), Anal. Biochem., 476, 26-28 .
Organisms: Geobacillus stearothermophilus
Application: molecular biology (site-directed mutagenesis methods are very important in modern molecular biology, biochemistry, and protein engineering. A site-directed mutagenesis method that can be used for multiple mutation generation using type IIs restriction enzymes. This approach is faster and more convenient than the overlap polymerase chain reaction method due to its having fewer reaction steps and being cheaper than, but as convenient as, enzymatic assembly)

Xu, Z.; Rui, Y.N.; Balzeau, J.; Menezes, M.R.; Niu, A.; Hagan, J.P.; Kim, D.H. Highly efficient one-step scarless protein tagging by type IIS restriction endonuclease-mediated precision cloning (2017), Biochem. Biophys. Res. Commun., 490, 8-16.
Organisms: Geobacillus stearothermophilus
Application: molecular biology (protein tagging with a wide variety of epitopes and/or fusion partners is used routinely to dissect protein function molecularly. Frequently the required DNA subcloning is inefficient, especially in cases where multiple constructs are desired for a given protein with unique tags. The generated clones have unwanted junction sequences introduced. To add versatile tags into the extracellular domain of the transmembrane protein THSD1, a protein tagging technique is developed that utilizes non-classical type IIS restriction enzymes that recognize non-palindromic DNA sequences and cleave outside of their recognition sites. The method is highly efficient and can precisely fuse any tag into any position of a protein in a scarless manner. IT is cost-efficient and adaptable because it uses commercially available type IIS restriction enzymes and is compatible with the traditional cloning system used by many labs)

Olszewska, A.; Dadova, J.; Mackova, M.; Hocek, M. Cleavage of DNA containing 5-fluorocytosine or 5-fluorouracil by type II restriction endonucleases (2015), Bioorg. Med. Chem., 23, 6885-6890 .
Organisms: Acetobacter pasteurianus, Acidithiobacillus ferrooxidans, Bacillus amyloliquefaciens, Bacillus subtilis, Dolichospermum flos-aquae, Dolichospermum flos-aquae CCAP 1403/13F, Escherichia coli, Fuscovulum blasticum, Gordonia rubripertincta, Haemophilus influenzae, Haemophilus influenzae ATCC 51907, Klebsiella pneumoniae, Proteus hauseri, Providencia stuartii, Pyrococcus sp. GI-H, Streptomyces caespitosus
Natural substrates and products: DNA containing F5dC + H2O -> ? (perfectly hydrolyzes the DNA containing 5-fluoro-dC) [Bacillus subtilis]; DNA containing F5dU + H2O -> ? (perfectly hydrolyzes the DNA containing 5-fluoro-dU) [Bacillus subtilis]; no hydrolysis of DNA containing 5-methyl-dC [Bacillus subtilis]
Substrates and products: DNA containing 5-fluoro-dC + H2O -> ? (perfectly hydrolyzes the DNA containing 5-fluoro-dC) [Proteus hauseri, Gordonia rubripertincta, Pyrococcus sp. GI-H, Providencia stuartii, Fuscovulum blasticum, Streptomyces caespitosus]; DNA containing 5-fluoro-dC + H2O -> ? (perfectly hydrolyzes the DNA containing F5dC) [Acidithiobacillus ferrooxidans, Klebsiella pneumoniae, Dolichospermum flos-aquae, Acetobacter pasteurianus, Bacillus amyloliquefaciens, Escherichia coli, Haemophilus influenzae, Dolichospermum flos-aquae CCAP 1403/13F, Haemophilus influenzae ATCC 51907]; DNA containing 5-fluoro-dU + H2O -> ? (perfectly hydrolyzes the DNA containing 5-fluoro-dU) [Proteus hauseri, Gordonia rubripertincta, Pyrococcus sp. GI-H, Fuscovulum blasticum]; DNA containing 5-fluoro-dU + H2O -> ? (hydrolyzes the DNA containing 5-fluoro-dU) [Streptomyces caespitosus]; DNA containing 5-fluoro-dU + H2O -> ? (hydrolyzes the DNA containing F5dU) [Dolichospermum flos-aquae, Escherichia coli, Dolichospermum flos-aquae CCAP 1403/13F]; DNA containing 5-fluoro-dU + H2O -> ? (perfectly hydrolyzes the DNA containing F5dU) [Acidithiobacillus ferrooxidans, Klebsiella pneumoniae, Acetobacter pasteurianus, Bacillus amyloliquefaciens, Haemophilus influenzae, Haemophilus influenzae ATCC 51907]; DNA containing 5-methyl-dC + H2O -> ? (perfectly hydrolyzes the DNA containing 5-fluoro-dC) [Fuscovulum blasticum]; DNA containing 5-methyl-dC + H2O -> ? (hydrolyzes the DNA containing F5dC) [Escherichia coli, Haemophilus influenzae, Haemophilus influenzae ATCC 51907]; DNA containing 5-methyl-dC + H2O -> ? (perfectly hydrolyzes the DNA containing 5-methyl-dC) [Proteus hauseri, Streptomyces caespitosus]; DNA containing 5-methyl-dC + H2O -> ? (perfectly hydrolyzes the DNA containing F5dC) [Klebsiella pneumoniae]; no hydrolysis of DNA containing 5-methyl-dC [Acidithiobacillus ferrooxidans, Dolichospermum flos-aquae, Acetobacter pasteurianus, Bacillus amyloliquefaciens, Gordonia rubripertincta, Dolichospermum flos-aquae CCAP 1403/13F]; no hydrolysis DNA containing 5-methy-dC [Pyrococcus sp. GI-H]; no hydrolysis DNA containing 5-methyl-dC or 5-fluoro-dU [Providencia stuartii]

Skowron, M.A.; Zebrowska, J.; Wegrzyn, G.; Skowron, P.M. MmoSTI restriction endonuclease, isolated from Morganella morganii infecting a tropical moth, Actias selene, cleaving 5-CCNGG-3 sequences (2016), J. Appl. Genet., 57, 143-149 .
Organisms: Morganella morganii
Substrates and products: DNA + H2O -> ? (the enzyme recognizes interrupted palindromes, i.e., 5'-CCNGG-3' sequences and cleaves DNA leaving 5-nucleotide long, single-stranded, 5'-cohesive ends)

Tamulaitis, G.; Rutkauskas, M.; Zaremba, M.; Grazulis, S.; Tamulaitiene, G.; Siksnys, V. Functional significance of protein assemblies predicted by the crystal structure of the restriction endonuclease BsaWI (2015), Nucleic Acids Res., 43, 8100-8110 .
Organisms: Geobacillus stearothermophilus
Substrates and products: DNA + H2O -> ? (the enzyme recognizes a degenerated sequence 5'-W/CCGGW-3' (W stands for A or T and / denotes the cleavage site). It belongs to a large family of restriction enzymes that contain a conserved CCGG tetranucleotide in their target sites. It requires binding of two target sites for the optimal catalytic activity)
Subunits: dimer (in solution the BsaWI protein exists in a dimer-tetramer-oligomer equilibrium, but in the presence of specific DNA forms a tetramer bound to two target sites. Site-directed mutagenesis and kinetic experiments show that BsaWI is active as a tetramer and requires two target sites for optimal activity); tetramer (in solution the BsaWI protein exists in a dimer-tetramer-oligomer equilibrium, but in the presence of specific DNA forms a tetramer bound to two target sites. Site-directed mutagenesis and kinetic experiments show that BsaWI is active as a tetramer and requires two target sites for optimal activity)
Crystal structure: sitting drop vapor diffusion method at 19°C
Cloning: expression in Escherichia coli

Sasnauskas, G.; Tamulaitiene, G.; Tamulaitis, G.; Calyseva, J.; Laime, M.; Rimsellene, R.; Lubys, A.; Siksnys, V. UbaLAI is a monomeric Type IIE restriction enzyme (2017), Nucleic Acids Res., 45, 9583-9594 .
Organisms: uncultured bacterium
Substrates and products: DNA + H2O -> ? (the enzyme is specific for the pseudosymmetric DNA sequence 5'-CC/WGG-3' (where W = A/T, and / marks the cleavage position). UbaLAI requires two recognition sites for optimal activity, and, like other type IIE enzymes, uses one copy of a recognition site to stimulate cleavage of a second copy. It is proposed that during the reaction the UbaLAI N-terminal domain acts as a handle that tethers the monomeric UbaLAI C-terminal domain to the DNA, thereby helping UbaLAI-C to perform two sequential DNA nicking reactions on the second recognition site during a single DNA-binding event)
Subunits: monomer
Crystal structure: sitting drop vapor diffusion method at 19°C. 1.6 A co-crystal structure of UbaLAI N-terminal domain

Shen, B.W.; Doyle, L.; Bradley, P.; Heiter, D.F.; Lunnen, K.D.; Wilson, G.G.; Stoddard, B.L. Structure, subunit organization and behavior of the asymmetric Type IIT restriction endonuclease BbvCI (2019), Nucleic Acids Res., 47, 450-467 .
Organisms: Brevibacillus brevis
Substrates and products: double-stranded DNA + H2O the enzyme recognizes and cleaves the seven base pair sequence 5'-CCTCAGC-3', generating 3-base, 5'-overhangs; products: double-stranded DNA fragments with 3-base 5'-overhangs
Variants: D140A no detectable activity in dsDNA nicking, mutant R1 subunit/wild-type R2 subunit; D140A/E167A/K169A no detectable activity in dsDNA nicking, mutant R1 subunit/wild-type R2 subunit; D144A no detectable activity in ssDNA nicking, mutant R2 subunit/wild-type R1 subunit; D146A no detectable activity in dsDNA nicking, mutant R2 subunit/wild-type R1 subunit; D146A/E177A slight detectable activity in dsDNA nicking, mutant R2 subunit/wild-type R1 subunit; D146A/E177A/K179A no detectable activity in dsDNA nicking, mutant R2 subunit/wild-type R1 subunit; D149A no detectable activity in ssDNA nicking, mutant R1 subunit/wild-type R2 subunit; D226A no detectable activity in ssDNA nicking, mutant R2 subunit/wild-type R1 subunit; E139A no detectable activity in ssDNA nicking, mutant R1 subunit/wild-type R2 subunit; E147A no detectable activity in ssDNA nicking, mutant R1 subunit/wild-type R2 subunit; E155A no detectable activity in ssDNA nicking, low activity in dsDNA nicking, mutant R1 subunit/wild-type R2 subunit; E163A no detectable activity in ssDNA nicking, mutant R2 subunit/wild-type R1 subunit; E165A no detectable activity in ssDNA nicking, mutant R2 subunit/wild-type R1 subunit; E167A slight activity in dsDNA nicking, mutant R1 subunit/wild-type R2 subunit; E167A/K169A no detectable activity in dsDNA nicking, mutant R1 subunit/wild-type R2 subunit; E167G slight activity in dsDNA nicking, mutant R1 subunit/wild-type R2 subunit; E177A slight activity in dsDNA nicking, mutant R2 subunit/wild-type R1 subunit; E177G no detectable activity in dsDNA nicking, mutant R2 subunit/wild-type R1 subunit; E201A no detectable activity in ssDNA nicking, mutant R1 subunit/wild-type R2 subunit; E211A no detectable activity in dsDNA nicking and no detectable activity in ssDNA nicking, mutant R2 subunit/wild-type R1 subunit; E218A no detectable activity in ssDNA nicking, no activity in dsDNA nicking, mutant R1 subunit/wild-type R2 subunit; E227A no detectable activity in dsDNA nicking and no detectable activity in ssDNA nicking, mutant R2 subunit/wild-type R1 subunit; E95A no detectable activity in ssDNA and in dsDNA nicking, mutant R1 subunit/wild-type R2 subunit; K169A low activity in dsDNA nicking, mutant R1 subunit/wild-type R2 subunit; K179A no detectable activity in dsDNA nicking, mutant R2 subunit/wild-type R1 subunit; N138A no detectable activity in ssDNA nicking, mutant R1 subunit/wild-type R2 subunit
Subunits: dimer the enzyme exists in a dynamic equilibrium between dimeric, tetrameric, and perhaps larger assemblages. BbvCI is composed of two protein subunits (R1 and R2), each containing one catalytic site. Crystallization of the R2 subunit at low pH reveals an elongated dimer with the two catalytic sites located on opposite sides. Subsequent crystallization at physiological pH reveals a tetramer comprising two copies of each subunit, with a pair of deep clefts each containing two catalytic sites appropriately positioned and oriented for DNA cleavage; tetramer the enzyme exists in a dynamic equilibrium between dimeric, tetrameric, and perhaps larger assemblages. BbvCI is composed of two protein subunits (R1 and R2), each containing one catalytic site. Crystallization of the R2 subunit at low pH reveals an elongated dimer with the two catalytic sites located on opposite sides. Subsequent crystallization at physiological pH reveals a tetramer comprising two copies of each subunit, with a pair of deep clefts each containing two catalytic sites appropriately positioned and oriented for DNA cleavage
Crystal structure: crystallization of the R2 subunit at low pH reveals an elongated dimer with the two catalytic sites located on opposite sides. Subsequent crystallization at physiological pH reveals a tetramer comprising two copies of each subunit, with a pair of deep clefts each containing two catalytic sites appropriately positioned and oriented for DNA cleavage
Cloning: expression in Escherichia coli

Parente Carvalho, C.; Norouzy, A.; Ribeiro, V.; Nau, W.; Pischel, U. Cucurbiturils as supramolecular inhibitors of DNA restriction by type II endonucleases (2015), Org. Biomol. Chem., 13, 2866-2869 .
Organisms: Klebsiella pneumoniae, Streptomyces achromogenes
Substrates and products: linear DNA + H2O -> ? [Streptomyces achromogenes, Klebsiella pneumoniae]; plasmid DNA + H2O -> ? [Streptomyces achromogenes, Klebsiella pneumoniae]
Inhibitors (-): cucurbit[6]uril (cucurbiturils are supramolecular inhibitors of DNA restriction by type II endonucleases. They inhibit the enzymatically catalyzed restriction of plasmids and linear DNA) [Klebsiella pneumoniae, Streptomyces achromogenes]; cucurbit[7]uril (cucurbiturils are supramolecular inhibitors of DNA restriction by type II endonucleases. They inhibit the enzymatically catalyzed restriction of plasmids and linear DNA) [Klebsiella pneumoniae, Streptomyces achromogenes]

Callahan, S.J.; Luyten, Y.A.; Gupta, Y.K.; Wilson, G.G.; Roberts, R.J.; Morgan, R.D.; Aggarwal, A.K. Structure of type IIL restriction-modification enzyme MmeI in complex with DNA has implications for engineering new specificities (2016), PLoS Biol., 14, e1002471 .
Organisms: Methylophilus methylotrophus
Substrates and products: DNA + H2O -> ? (the enzyme is resilient to specificity changes at the first position of the recognition sequence (5'-TCCRAC-3'))
Inhibitors (-): sinefungin
pH optimum: 7.9 (assay at)
Temperature optimum: 37 °C (assay at)
Crystal structure: crystal structure of MmeI in complex with its DNA substrate (a 29-mer DNA duplex containing a single MmeI recognition site (TCCGAC)) and an S-adenosylmethionine analog sinefungin. The co-crystals are obtained in the presence of sinefungin and diffracted to 2.6 A resolution with synchrotron radiation. They belong to space group P1 with unit cell dimensions of a = 61.87 A, b = 95.29 A, c = 161.96 A, alpha = 72.84°, beta = 89.15°, and gamma = 71.61°, and contain two MmeI/DNA/sinefungin complexes in the crystallographic asymmetric unit

Enzyme: EC 3.1.21.4: type II site-specific deoxyribonuclease.
Sidorova 2011, Names used: EcoRV; restriction endonuclease EcoRV; type II restriction endonuclease
Zahran 2011, Names used: EcoRV; restriction endonuclease EcoRV; type II restriction endonuclease
Rasko 2010, Protein: gene bspRIR
Rasko 2010, Names used: BspRI; GGCC-specific restriction endonuclease; BspRI and the related putative restriction endonucleases belong to the PD-(D/E)XK nuclease superfamily; type IIP REase; type IIP restriction endonuclease
Stier 2010, Names used: MvaI; type II restriction endonuclease
Guan 2010, Names used: BtsI; Type IIS REase; type IIS restriction endonuclease
Prangishvili 1987, Names used: restriction endonuclease SuaI
Ishikawa 2005, Protein: PAB0105 (G8ZFZ3)
Ishikawa 2005, Names used: PabI
Podgorska 2012, Names used: BspI [Citrobacter freundii]; BstII [Klebsiella pneumoniae]; EcoRV [Escherichia coli]; EcoVIII [Pseudescherichia vulneris]; site-specific type II endonuclease [Escherichia coli, Klebsiella pneumoniae, Citrobacter freundii, Pseudescherichia vulneris]; type II REase [Escherichia coli, Klebsiella pneumoniae, Citrobacter freundii, Pseudescherichia vulneris]; type II restriction enzyme [Escherichia coli, Klebsiella pneumoniae, Citrobacter freundii, Pseudescherichia vulneris]
Lee 2012, Protein: I3PGS5, I3PGT0 (I3PGS5: epidemic clone I; I3PGT0: epidemic clone I) [Listeria monocytogenes]; I3PGT0 (epidemic clone I) [Listeria monocytogenes J2749]; I3PGS5 (epidemic clone I) [Listeria monocytogenes J3115]
Lee 2012, Names used: LmoJ2 [Listeria monocytogenes]; LmoJ3 [Listeria monocytogenes]; type II REase [Listeria monocytogenes]; type II restriction enzyme [Listeria monocytogenes]; type II RM system [Listeria monocytogenes]
Pollak 2014, Names used: EcoRI; EcoRV; type II ENase; type II restriction enonuclease
Cinelli 2014, Protein: pv. savastanoi [Pseudomonas savastanoi, Pseudomonas savastanoi MLLI2]
Cinelli 2014, Names used: PsasM2I [Pseudomonas savastanoi]; REase [Pseudomonas savastanoi]; type II restriction-modification system [Pseudomonas savastanoi]
Ukanis 2012, Names used: Cfr10I; type II REase; type II restriction endonuclease
Smith 2014, Names used: REase [Thermus scotoductus]; TstI [Thermus scotoductus]; type II restriction-modification protein [Thermus scotoductus]
Pingoud 2014, Names used: EcoRI [Escherichia coli]; EcoRV [Escherichia coli]; HindII [Haemophilus influenzae]; type II REase [Haemophilus influenzae, Escherichia coli]; type II restriction endonuclease [Haemophilus influenzae, Escherichia coli]
Zhao 2013, Names used: EcoRV [Escherichia coli]; PstI [Providencia stuartii]; SpeI [Sphaerotilus natans]; SphI [Streptomyces phaeochromogenes]; type II REase [Escherichia coli, Streptomyces phaeochromogenes, Providencia stuartii, Xanthomonas vasicola, Sphaerotilus natans]; type II restriction endonuclease [Escherichia coli, Streptomyces phaeochromogenes, Providencia stuartii, Xanthomonas vasicola, Sphaerotilus natans]; XhoI [Xanthomonas vasicola]
Zhang 2015, Protein: bsmBIR (Q69B20)
Zhang 2015, Names used: BsmBI
Xu 2017, Protein: bsmBIR (Q69B20)
Olszewska 2015, Protein: apaLIR (O52703) [Acetobacter pasteurianus]; eI (Q4GZN8) [Acidithiobacillus ferrooxidans]; bamHIR (P23940) [Bacillus amyloliquefaciens]; bglIIR (Q45488) [Bacillus subtilis]; E3VX87 [Dolichospermum flos-aquae, Dolichospermum flos-aquae CCAP 1403/13F]; ecoRIR (P00642) [Escherichia coli]; Q6SA27 [Fuscovulum blasticum]; O85489 [Gordonia rubripertincta]; hindIIIR (P43870) [Haemophilus influenzae, Haemophilus influenzae ATCC 51907]; kpnIR (P25237) [Klebsiella pneumoniae]; pvuIIR (P23657) [Proteus hauseri]; pstIR (P00640) [Providencia stuartii]; O93646 [Pyrococcus sp. GI-H]; scaIR (O52691) [Streptomyces caespitosus]
Olszewska 2015, Names used: AfeI [Acidithiobacillus ferrooxidans]; AflII [Dolichospermum flos-aquae]; aflIIR [Dolichospermum flos-aquae]; ApaLI [Acetobacter pasteurianus]; apaLIR [Acetobacter pasteurianus]; BamHI [Bacillus amyloliquefaciens]; bamHIR [Bacillus amyloliquefaciens]; BglII [Bacillus subtilis]; bglIIR [Bacillus subtilis]; EcoRI [Escherichia coli]; ecoRIR [Escherichia coli]; HindIII [Haemophilus influenzae]; hindIIIR [Haemophilus influenzae]; KpnI [Klebsiella pneumoniae]; KpnIR [Klebsiella pneumoniae]; NcoI [Gordonia rubripertincta]; ncoIR [Gordonia rubripertincta]; PspGI [Pyrococcus sp. GI-H]; PstI [Providencia stuartii]; pstIR [Providencia stuartii]; PvuII [Proteus hauseri]; RsaI [Fuscovulum blasticum]; ScaI [Streptomyces caespitosus]
Skowron 2016, Names used: MmoSTI
Tamulaitis 2015, Protein: bsaWIR (Q6UQ65)
Tamulaitis 2015, Names used: BsaWI; type IIF restriction endonuclease
Sasnauskas 2017, Protein: A0A291ATB4
Sasnauskas 2017, Names used: UbaLAI
Shen 2019, Protein: bbvCIR-1 (Q5D6Y5) (AND Q5D6Y4 Q5D6Y5: endonuclease subunit R1, Q5D6Y4: endonuclease subunit R2)
Shen 2019, Names used: type IIT restriction endonuclease BbvCI
Parente Carvalho 2015, Protein: kpnIR (P25237) [Klebsiella pneumoniae]; sacIR (O31074) [Streptomyces achromogenes]
Parente Carvalho 2015, Names used: KpnIR [Klebsiella pneumoniae]; SacIR [Streptomyces achromogenes]
Callahan 2016, Protein: mmeIRM (B2MU09)